References for The Fungal Potassium Channel (F-Kch) Family (TC 1.A.88)
============================================================

Stefan, C.P., N. Zhang, T. Sokabe, A. Rivetta, C.L. Slayman, C. Montell, and K.W. Cunningham. (2013). Activation of an essential calcium signaling pathway in Saccharomyces cerevisiae by Kch1 and Kch2, putative low-affinity potassium transporters. Eukaryot. Cell. 12: 204-214.